An enzyme

Reaction:
* 2 prenyl diphosphate = diphosphate + lavandulyl diphosphate

Reactions in KEGG:
* 2 Dimethylallyl diphosphate <=> Diphosphate + Lavandulyl diphosphate (R08950)

Substrates:
* prenyl diphosphate

Products:
* diphosphate; lavandulyl diphosphate

The enzyme described above: lavandulyl diphosphate synthase
EC 2.5.1.69
Class: Transferases > Transferring alkyl or aryl groups, other than methyl groups > Transferring alkyl or aryl groups, other than methyl groups (only sub-subclass identified to date)
Systematic name: prenyl-diphosphate:prenyl-diphosphate prenyltransferase (lavandulyl-diphosphate-forming)
Also called: FDS-5; dimethylallyl-diphosphate:dimethylallyl-diphosphate dimethylallyltransferase (lavandulyl-diphosphate-forming)

Comment:
* Lavandulyl diphosphate is a monoterpene with a non-head-to-tail linkage. It is unlike most monoterpenoids, which are derived from geranyl diphosphate and have isoprene units that are linked head-to-tail. When this enzyme is incubated with prenyl diphosphate and 3-methylbut-3-en-1-yl diphosphate, it also forms the regular monoterpene geranyl diphosphate [2]. The enzyme from Artemisia tridentata (big sagebrush) forms both lavandulyl diphosphate and chrysanthemyl diphosphate (see EC 2.5.1.67, chrysanthemyl diphosphate synthase) when prenyl diphosphate is the sole substrate.

Orthologs:
* chrysanthemyl/lavandulyl diphosphate synthase / chrysanthemol synthase (CDS, FDS-5, K29095)

History:
* EC 2.5.1.69 created 2007

References:
* Erickson HK and Poulter CD. Chrysanthemyl diphosphate synthase. The relationship among chain elongation, branching, and cyclopropanation reactions in the isoprenoid biosynthetic pathway. J Am Chem Soc 125:6886-8 (2003) PMID:12783539
* Hemmerlin A et al. Enzymes encoded by the farnesyl diphosphate synthase gene family in the Big Sagebrush Artemisia tridentata ssp. spiciformis. J Biol Chem 278:32132-40 (2003) PMID:12782626
